Pathway figure: Proposed signaling pathway in retinal detachment leading to rod terminal retraction
Paper: RhoA Signaling and Synaptic Damage Occur Within Hours in a Live Pig Model of CNS Injury, Retinal Detachment. Jianfeng Wang, et al. Invest Ophthalmol Vis Sci. 2016 Jul;57(8):3892-3906. PMC4974026, F1
Text mining of the figure suggests these Homo sapiens genes: ARHGEF2, SLC2A4RG, MTG1, RHOA, RASA1, RGS6, GFAP, ROCK1, ROCK2, MBS1, PPP1R12A, MLC1, PPP1R14A, PRKCA, MYH14, MYO6, MYO10, MYO16, MYO19, MYH1, MYH10, MYH11, MYH13, MYH15, MYH16, MYH2, MYH3, MYH4, MYH6, MYH7, MYH7B, MYH8, MYH9, MYO1A, MYO1B, MYO1C, MYO1D, MYO1E, MYO1F, MYO1G, MYO1H, MYO3A, MYO3B, MYO5A, MYO5B, MYO5C, MYO7A, MYO7B, MYO9A, MYO9B, MYO15A, MYO15B, MYO18A, MYO18B, MYL1, MYL3, MYL4, MYL6, MYL6B, MYL10, MYL12A, MYL12B, MYL2, MYL5, MYL7, MYL9, MYL11, TNFSF14

Caption: Proposed signaling pathway in retinal detachment leading to rod terminal retraction. RhoA activation leads to phosphorylation of MLC, causing actomyosin contraction, and is responsible in part for axonal retraction. Components of the RhoA signaling pathway (red), as well as another Rho protein, RAC1, and myosin IIB, which contains MLC, were examined. MBS, myosin binding subunit; MLC, myosin light chain; PAK, p21-activated kinase; GDI, guanosine nucleotide dissociation inhibitor; GDP, guanosine diphosphate; GEF, guanine nucleotide exchange factor; GTP, guanosine triphosphate; GAP, GTPase activating proteins.
